S-disulfanyl-L-cysteinyl-[SoxY protein] (cpd42663) in ModelSEED biochemistry

Formed in:
- H2O + S-(2-sulfodisulfanyl)-L-cysteinyl-[SoxY protein] <=> Sulfate + H+ + S-disulfanyl-L-cysteinyl-[SoxY protein] (rxn54143)
Consumed in:
- 3 H2O + S-disulfanyl-L-cysteinyl-[SoxY protein] + 6 Fe(III)-[cytochrome c] <=> 7 H+ + 6 Fe(II)-[cytochrome c] + S-sulfosulfanyl-L-cysteinyl-[SoxY protein] (rxn49112)